Organism: Homo sapiens

Complexes listed under this subunit:
1. Collagen type XI trimer variant 1: [this subunit], COL11A1, COL11A2 [ComplexPortal; PMID 17876790, 14755292, 1916105]
2. Collagen type II trimer: [this subunit] x8 [ComplexPortal, PDB; PMID 17876790, 14755292, 1916105; PDB:5mv4, PDB:5nir, PDB:6hg7]

Subunit: COL2A1